klc2 (ZFIN:ZDB-GENE-030131-2670)
GO-CAM causal activity model. Organism: Danio rerio.

Annotated activities:
- klc2 acts causally upstream of or within swimming behavior [PMID 26385635]